MNXR159976: Short O-antigen polysaccharide consisting of 15 repeat units group O:47 to lipopolysaccharide ligase

Reaction: Extracellular lipopolysaccharide group O:47 with a short O antigen polysaccharide (MNXM1092142) + undecaprenyl diphosphate (MNXM1364680) = Periplasmic O antigen group O:47 polysaccharide with a short chain length (15 repeat units) (MNXM1092350) + Core oligosaccharide lipid A (MNXM47647)
Not balanced or not checked.
Compounds:
- Extracellular lipopolysaccharide group O:47 with a short O antigen polysaccharide (MNXM1092142; biggM:LPS47_ST)
- undecaprenyl diphosphate (MNXM1364680; chebi:53042), C55H92O7P2, charge 0, SMILES CC(C)=CCCC(C)=CCCC(C)=CCCC(C)=CCCC(C)=CCCC(C)=CCCC(C)=CCCC(C)=CCCC(C)=CCCC(C)=CCCC(C)=CCOP(=O)(O)OP(=O)(O)O
- Periplasmic O antigen group O:47 polysaccharide with a short chain length (15 repeat units) (MNXM1092350; biggM:OA47_ST)
- Core oligosaccharide lipid A (MNXM47647; biggM:colipa), C176H307N2O100P4, charge -7, SMILES CCCCCCCCCCCCCC(=O)OC(CCCCCCCCCCC)CC(=O)OC1C(NC(=O)CC(CCCCCCCCCCC)OC(=O)CCCCCCCCCCC)C(OCC2OC(OP(=O)([O-])O)C(NC(=O)CC(O)CCCCCCCCCCC)C(OC(=O)CC(O)CCCCCCCCCCC)C2O)OC(COC2(C(=O)[O-])CC(OC3(C(=O)[O-])CC(OC4(C(=O)[O-])CC(O)C(O)C(C(O)CO)O4)C(OC4OC(C)C(O)C(O)C4O)C(C(O)CO)O3)C(OC3OC(C(O)CO)C(OP(=O)([O-])O)C(OC4OC(C(O)COC5OC(C(O)CO)C(O)C(O)C5O)C(OP(=O)([O-])O)C(OC5OC(COC6OC(CO)C(O)C(O)C6O)C(O)C(OC6OC(CO)C(O)C(O)C6OC6OC(COC7OC(C(O)CO)C(O)C(O)C7O)C(O)C(O)C6O)C5O)C4O)C3O)C(C(O)CO)O2)C1OP(=O)([O-])O

The same reaction in each source database:
- BiGG OA47LST (Short O-antigen polysaccharide consisting of 15 repeat units group O:47 to lipopolysaccharide ligase): H+ + Undecaprenyl diphosphate + Extracellular lipopolysaccharide group O:47 with a short O antigen polysaccharide = Core oligosaccharide lipid A + Periplasmic O antigen group O:47 polysaccharide with a short chain length (15 repeat units)
